all-trans-hexaprenyl diphosphate:4-hydroxybenzoate hexaprenyltransferase
KEGG reaction R05616

Equation:
all-trans-Hexaprenyl diphosphate + 4-Hydroxybenzoate <=> 3-Hexaprenyl-4-hydroxybenzoate + Diphosphate

Compounds:
* Diphosphate (C00013, H4P2O7)
* 4-Hydroxybenzoate (C00156, C7H6O3)
* all-trans-Hexaprenyl diphosphate (C01230, C30H52O7P2)
* 3-Hexaprenyl-4-hydroxybenzoate (C13425, C37H54O3)

Substrate-product pairs:
* 4-Hydroxybenzoate / 3-Hexaprenyl-4-hydroxybenzoate (RC00209)
* all-trans-Hexaprenyl diphosphate / 3-Hexaprenyl-4-hydroxybenzoate (RC02895)

Enzymes:
* 4-hydroxybenzoate polyprenyltransferase (EC 2.5.1.39)

Orthologs:
* 4-hydroxybenzoate polyprenyltransferase (COQ2, K06125): human COQ2; budding yeast COQ2; Arabidopsis PPT1

Comment:
* Coq2

Cross-references:
* RHEA: 44559

References:
* Meganathan R. Ubiquinone biosynthesis in microorganisms. FEMS Microbiol Lett 203:131-9 (2001) PMID:11583838
